Dgcr2 (MGI:MGI:892866)
GO-CAM causal activity model. Organism: Mus musculus.

Annotated activities:
- Dgcr2 acts causally upstream of or within response to xenobiotic stimulus (occurs in brain) [direct assay: PMID 8630060]
Other statements:
- Dgcr2 (located in membrane) [direct assay: PMID 8630060]